OR11H4: pathway-derived functional interactions
Reactome functional interaction network. Organism: Homo sapiens.

- OR11H4 is acted on by [activation] REEP1.
- OR11H4 is functionally linked, without direction, to [same complex, shared input] GNAL, GNB1, GNG13, RTP1, RTP2.